One subsystem of iCstr1054FB23 (BioModels MODEL2304270001), a genome-scale metabolic model of Corynebacterium striatum: 1 reaction.

1. Protocatechuate 3 4 dioxygenase, EC 1.13.11.3
   3,4-Dihydroxybenzoate + O2 -> Cis,cis-Butadiene-1,2,4-tricarboxylate + 2 H+  (default)

Subsystem: Polycyclic aromatic hydrocarbon degradation